A drug group

## Class
  Neuropsychiatric agent
  DG03199  Antiepileptic agent

The drug group described above: Hydantoin antiepileptic
KEGG drug group DG02031
Also called: Hydantoin anticonvulsant

## Members
  D00708  Ethotoin (JAN/USP/INN)  <JP>
  Phenytoin
  D00512  Phenytoin (JP19/USP/INN)  <JP/US>
  D02103  Phenytoin sodium (USP); Phenytoin sodium for injection (JP19)  <JP/US>
  D00375  Mephenytoin (USP/INN)
  Fosphenytoin
  D07993  Fosphenytoin (INN)
  D02096  Fosphenytoin sodium (USP)  <US>
  D07595  Fosphenytoin sodium hydrate (JAN)  <JP>
  D02797  Albutoin (USAN/INN)
  D04982  Methetoin (USAN/INN)
